Caption: Schematic pathway of the role of the P2X7 receptor (P2X7R) in cell damage signaling. In response to a severe damage or an insult signal, the cell releases a huge amount of adenosine triphosphate (ATP) by different mechanisms (from ATP dense granules, ATP channels, …) and the extracellular concentration of ATP reached could be enough to activate the P2X7R, facilitating a flux of large ions and the activation of the inflammasome. The P2X7R/inflammasome complex induces the synthesis of IL-1β and IL-18, also regulated by NF-κB. This hypothesis agrees with the role of the P2X7R in processes such as inflammation, apoptosis, and necrosis.
Paper: Structural and Functional Basis for Understanding the Biological Significance of P2X7 Receptor. María Ángeles Martínez-Cuesta, et al. Int J Mol Sci. 2020 Nov;21(22):8454. PMC7696479, F4
Pathway figure: Schematic pathway of the role of the P2X7 receptor (P2X7R) in cell damage signaling
